Pyridoxal 5'-phosphate biosynthesis in Thermoanaerobacter pseudethanolicus (strain ATCC 33223 / 39E) (Clostridium thermohydrosulfuricum)

Class: Cofactor biosynthesis

Member: Pyridoxal 5'-phosphate synthase subunit PdxS, gene pdxS (Teth39_1560), UniProt B0KAS1, EC 4.3.3.6
  aldehydo-D-ribose 5-phosphate + D-glyceraldehyde 3-phosphate + L-glutamine = pyridoxal 5'-phosphate + L-glutamate + phosphate + 3 H2O + H(+) [RHEA:31507]
  Function: Catalyzes the formation of pyridoxal 5'-phosphate from ribose 5-phosphate (RBP), glyceraldehyde 3-phosphate (G3P) and ammonia. The ammonia is provided by the PdxT subunit. Can also use ribulose 5-phosphate and dihydroxyacetone phosphate as substrates, resulting from enzyme-catalyzed isomerization of RBP and G3P, respectively.
  Evidence for the pathway: by sequence model
Member: Pyridoxal 5'-phosphate synthase subunit PdxT, gene pdxT (Teth39_1559), UniProt B0KAS0, EC 4.3.3.6, 3.5.1.2
  aldehydo-D-ribose 5-phosphate + D-glyceraldehyde 3-phosphate + L-glutamine = pyridoxal 5'-phosphate + L-glutamate + phosphate + 3 H2O + H(+) [RHEA:31507]
  L-glutamine + H2O = L-glutamate + NH4(+) [RHEA:15889]
  Evidence for the pathway: by sequence model
